Neuroinflammation pathway and therapeutic modules
In silico-based screen synergistic drug combinations from herb medicines: a case using Cistanche tubulosa. Jianling Liu, et al. Sci Rep. 2017;7:16364. PMC5703970, F4

Text mining of the figure suggests these Homo sapiens genes: APP, MAPT, PLN, ADCY1, HTR2A, BAD, CASP3, GNRHR, MMP2, PRKCD, SRC, NOS2, NOS3, CDC42, HSPB1, LOX, PTGS2, PTGS1
